Organism: Geobacter sulfurreducens PCA
Source: RegPrecise 3
Regulator type: Transcription factor
Size: 1 genes in 1 operons
Method: comparative genomics reconstruction; positions are relative to the first gene's start codon

Regulated operons:
- GSU0019. Site: TACAGTCG-(17)-AACAGTTG-(3)-AAATGCCA at -151 (score 11.8). Genes: GSU0019: Pentapeptide repeat family protein.

Regulon: Gbem_0803 regulon
Regulator family: GntR/MocR
Regulator locus tag: GSU0018
Regulog: Gbem_0803 - Desulfuromonadales
